Complex: C1QTNF9-C1QTNF9B adipokine complex
Organism: Homo sapiens
Complex Portal accession: CPX-12879
Assembly: Heterotrimer

Probable adipokine. Complex formation enables secretion of CTRP9B

Properties: Form heterotrimers and hetero-oligomeric complexes

Gene Ontology: extracellular region (GO:0005576); hormone activity (GO:0005179)

Components:
1. C1QTNF9B (Complement C1q and tumor necrosis factor-related protein 9B, UniProt B2RNN3), 2 copies
2. C1QTNF9 (Complement C1q and tumor necrosis factor-related protein 9A, UniProt P0C862), 2 copies

hu.MAP: huMAP3_03042.1
Evidence: physical interaction evidence used in manual assertion (ECO:0000353); intact:EBI-10828112
References: PMID 19666007